4-aminobenzoate 1-monooxygenase
Rhea reaction RHEA:11052

Enzyme classification: EC 1.14.13.27, 4-aminobenzoate 1-monooxygenase
Equation: 4-aminobenzoate + NADH + O2 + 2 H(+) = 4-aminophenol + CO2 + NAD(+) + H2O
Left side:
- 4-aminobenzoate: CHEBI:17836; formula C7H6NO2, charge -1; SMILES Nc1ccc(C(=O)[O-])cc1
- NADH [NADH(2−)]: CHEBI:57945; formula C21H27N7O14P2, charge -2; SMILES NC(=O)C1=CN([C@@H]2O[C@H](COP(=O)([O-])OP(=O)([O-])OC[C@H]3O[C@@H](n4cnc5c(N)ncnc54)[C@H](O)[C@@H]3O)[C@@H](O)[C@H]2O)C=CC1
- O2 [dioxygen]: CHEBI:15379; formula O2, charge 0; SMILES O=O
- 2 x H(+) [hydron]: CHEBI:15378; formula H, charge 1; SMILES [H+]
Right side:
- 4-aminophenol: CHEBI:17602; formula C6H7NO, charge 0; SMILES Nc1ccc(O)cc1
- CO2 [carbon dioxide]: CHEBI:16526; formula CO2, charge 0; SMILES O=C=O
- NAD(+) [NAD(1−)]: CHEBI:57540; formula C21H26N7O14P2, charge -1; SMILES NC(=O)c1ccc[n+]([C@@H]2O[C@H](COP(=O)([O-])OP(=O)([O-])OC[C@H]3O[C@@H](n4cnc5c(N)ncnc54)[C@H](O)[C@@H]3O)[C@@H](O)[C@H]2O)c1
- H2O [water]: CHEBI:15377; formula H2O, charge 0; SMILES O
Reaction SMILES (left to right): NC1=CC=C(C(=O)[O-])C=C1.NC(=O)C1=CN([C@@H]2O[C@H](COP(=O)([O-])OP(=O)([O-])OC[C@H]3O[C@@H](N4C=NC5=C4N=CN=C5N)[C@H](O)[C@@H]3O)[C@@H](O)[C@H]2O)C=CC1.O=O.[H+].[H+]>>NC1=CC=C(O)C=C1.O=C=O.NC(=O)C1=CC=C[N+]([C@@H]2O[C@H](COP(=O)([O-])OP(=O)([O-])OC[C@H]3O[C@@H](N4C=NC5=C4N=CN=C5N)[C@H](O)[C@@H]3O)[C@@H](O)[C@H]2O)=C1.[H]O[H]
Status: approved, chemically balanced.
Cross-references: MetaCyc 4-AMINOBENZOATE-1-MONOOXYGENASE-RXN; KEGG R02561

Literature: PMID:3489713
